Reaction: GTP (MNXM1103553) + ADP (MNXM40333) = P(1),P(4)-bis(5'-adenosyl) tetraphosphate (MNXM1103833) + phosphate (MNXM9) + H2O (WATER)
Not balanced or not checked.

The same reaction in each source database:
- ModelSEED: ADP + GTP + H+ = H2O + Phosphate + AppppA

Names: 5',5'''-P-1,P-4-tetraphosphate phosphorylase; APA1_1

Source identifiers: ModelSEED rxn12854
MetaNetX MNXR137164
